MNXR192399: (R)-1-aminopropan-2-ol:NAD+ oxidoreductase

Reaction: NADH + aminoacetone + H(+) = (R)-1-aminopropan-2-ol + NAD(+)
Mass and charge balanced.
Compounds:
- NADH (MNXM10; chebi:57945), C21H27N7O14P2, charge -2, SMILES NC(=O)C1=CN([C@@H]2O[C@H](COP(=O)([O-])OP(=O)([O-])OC[C@H]3O[C@@H](N4C=NC5=C4N=CN=C5N)[C@H](O)[C@@H]3O)[C@@H](O)[C@H]2O)C=CC1
- aminoacetone (MNXM1106; chebi:58320), C3H8NO, charge 1, SMILES CC(=O)C[NH3+]
- H(+) (MNXM1; mnx:PROTON), H, charge 1, SMILES [H+]
- (R)-1-aminopropan-2-ol (MNXM1107676; chebi:42677), C3H10NO, charge 1, SMILES C[C@@H](O)C[NH3+]
- NAD(+) (MNXM8; chebi:57540), C21H26N7O14P2, charge -1, SMILES NC(=O)C1=CC=C[N+]([C@@H]2O[C@H](COP(=O)([O-])OP(=O)([O-])OC[C@H]3O[C@@H](N4C=NC5=C4N=CN=C5N)[C@H](O)[C@@H]3O)[C@@H](O)[C@H]2O)=C1
EC numbers: 1.1.1.75 ((R)-aminopropanol dehydrogenase)

The same reaction in each source database:
- KEGG R03759 ((R)-1-aminopropan-2-ol:NAD+ oxidoreductase): (R)-1-Aminopropan-2-ol + NAD+ <=> Aminoacetone + NADH + H+
- MetaCyc AMINOPROPDEHYDROG-RXN: (R)-1-aminopropan-2-ol + NAD+ <= H+ + aminoacetone + NADH
- Rhea 16517: (R)-1-aminopropan-2-ol + NAD(+) = aminoacetone + NADH + H(+)
- ModelSEED rxn02667 ((R)-1-Aminopropan-2-ol:NAD+ oxidoreductase; R03759): NAD + 1-Aminopropan-2-ol = NADH + H+ + Aminoacetone
- ModelSEED rxn19164 ((R)-aminopropanol dehydrogenase; (R)-1-aminopropan-2-ol:NAD+ oxidoreductase; 1-aminopropan-2-ol-NAD+ dehydrogenase; 1-aminopropan-2-ol-dehydrogenase; AMINOPROPDEHYDROG-RXN.c; DL-1-aminopropan-2-ol: NAD+ dehydrogenase; L(+)-1-aminopropan-2-ol-NAD/NADP oxidoreductase; L(+)-1-aminopropan-2-ol:NAD+ oxidoreductase; L-aminopropanol dehydrogenase): NAD + 1-Aminopropan-2-ol = NADH + H+ + Aminoacetone
